Pathway figure: The ER stress response and UPR pathways in C
Paper: Stress Signaling Pathways for the Pathogenicity of Cryptococcus. Yong-Sun Bahn, et al. Eukaryot Cell. 2013 Dec;12(12):1564-1577. PMC3889573, F4
Automatic matches of the figure's words to Homo sapiens gene names (unchecked): CNA1, CCR4, PLAAT4, RIGI, ROBO3, PPP3CA, POLR2D, CNOT6

Caption: The ER stress response and UPR pathways in C. neoformans. The Cryptococcus UPR pathway consists of the Ire1 kinase, the bZIP transcription factor Hxl1, and their target genes. The UPR pathway responds to ER stress caused by the accumulation of misfolded or unfolded proteins in the ER. In addition, the UPR pathway is involved in cell wall integrity, antifungal drug resistance, and virulence. However, Ire1 has Hxl1-independent roles in certain cellular functions, including capsule biosynthesis. Conversely, Hxl1 appears to have Ire1-independent functions. Please refer to the text for more details on the regulatory mechanism of the UPR pathway. Black arrows indicate positive regulation or activation, whereas red lines ending in circles indicate negative regulation or repression. Broken arrows or lines indicate potential but unclear regulation.
